Regulog: FMN - Xanthomonadales
Species: Xanthomonadales
Database: RegPrecise 3
Biological process: Riboflavin biosynthesis
Effector: Flavin mononucleotide
Regulator family: RF00050
Regulator type: RNA regulatory element
Genomes: Xanthomonas campestris pv. campestris str. ATCC 33913 (3 genes); Stenotrophomonas maltophilia K279a (2 genes); Xanthomonas axonopodis pv. citri str. 306 (2 genes)

Regulated gene orthologs, most conserved first:
- ribE (Riboflavin synthase alpha chain (EC 2.5.1.9)): 3 of 3 genomes (XCC0695, Smlt0727, XAC0748)
- ribBA (3,4-dihydroxy-2-butanone 4-phosphate synthase / GTP cyclohydrolase II (EC 3.5.4.25)): 3 of 3 genomes (XCC0696, Smlt0728, XAC0749)
- ribH (6,7-dimethyl-8-ribityllumazine synthase (EC 2.5.1.9)): 1 of 3 genomes (XCC0697)
